Left side:
- dTDP-4-(methylamino)-2,3,4,6-tetradeoxy-alpha-D-erythro-hexopyranose [dTDP-4-(methylammonio)-2,3,4,6-tetradeoxy-α-D-glucose(1−)]: CHEBI:90946; formula C17H28N3O12P2, charge -1; SMILES C[NH2+][C@H]1CC[C@@H](OP(=O)([O-])OP(=O)([O-])OC[C@H]2O[C@@H](n3cc(C)c(=O)[nH]c3=O)C[C@@H]2O)O[C@@H]1C
- S-adenosyl-L-methionine [S-adenosyl-L-methionine zwitterion]: CHEBI:59789; formula C15H23N6O5S, charge 1; SMILES C[S+](CC[C@H]([NH3+])C(=O)[O-])C[C@H]1O[C@@H](n2cnc3c(N)ncnc32)[C@H](O)[C@@H]1O
Right side:
- dTDP-alpha-D-forosamine [dTDP-α-D-forosamine(1−)]: CHEBI:90947; formula C18H30N3O12P2, charge -1; SMILES Cc1cn([C@H]2C[C@H](O)[C@@H](COP(=O)([O-])OP(=O)([O-])O[C@@H]3CC[C@H]([NH+](C)C)[C@@H](C)O3)O2)c(=O)[nH]c1=O
- S-adenosyl-L-homocysteine [S-adenosyl-L-homocysteine zwitterion]: CHEBI:57856; formula C14H20N6O5S, charge 0; SMILES Nc1ncnc2c1ncn2[C@@H]1O[C@H](CSCC[C@H]([NH3+])C(=O)[O-])[C@@H](O)[C@H]1O
- H(+) [hydron]: CHEBI:15378; formula H, charge 1; SMILES [H+]
Reaction SMILES (left to right): C[NH2+][C@H]1CC[C@@H](OP(=O)([O-])OP(=O)([O-])OC[C@H]2O[C@@H](N3C=C(C)C(=O)NC3=O)C[C@@H]2O)O[C@@H]1C.C[S+](CC[C@H]([NH3+])C(=O)[O-])C[C@H]1O[C@@H](N2C=NC3=C2N=CN=C3N)[C@H](O)[C@@H]1O>>CC1=CN([C@H]2C[C@H](O)[C@@H](COP(=O)([O-])OP(=O)([O-])O[C@@H]3CC[C@H]([NH+](C)C)[C@@H](C)O3)O2)C(=O)NC1=O.NC1=NC=NC2=C1N=CN2[C@@H]1O[C@H](CSCC[C@H]([NH3+])C(=O)[O-])[C@@H](O)[C@H]1O.[H+]
Status: approved, chemically balanced.

Literature: PMID:18345667

These participants make up RHEA:49156: dTDP-4-(methylamino)-2,3,4,6-tetradeoxy-alpha-D-erythro-hexopyranose + S-adenosyl-L-methionine = dTDP-alpha-D-forosamine + S-adenosyl-L-homocysteine + H(+)
Cross-references: MetaCyc RXN-12408; KEGG R11453
Comment: RHEA:49156 part of RHEA:49148
